MNXR158984: Transport of IleAsnHis, Extracellular

Reaction: PMF (MNXM01) [side 1] + Isoleucyl-Asparaginyl-Histidine (MNXM744755) [side 1] = PMF (MNXM01) [side 2] + Isoleucyl-Asparaginyl-Histidine (MNXM744755) [side 2]
Mass and charge balanced. Transport between compartments.
Compounds:
- PMF (MNXM01; mnx:PMF), H, charge 1, SMILES [H+]
- Isoleucyl-Asparaginyl-Histidine (MNXM744755; biggM:ileasnhis), C16H26N6O5, charge 0, SMILES CCC(C)[C@@H](N)C(=O)N[C@@H](CC(N)=O)C(=O)N[C@H](CC1=CNC=N1)C(=O)O

The same reaction in each source database:
- BiGG ILEASNHISt (Transport of IleAsnHis, Extracellular): H+ [cytosol] + Isoleucyl-Asparaginyl-Histidine [cytosol] = H+ [extracellular] + Isoleucyl-Asparaginyl-Histidine [extracellular]
- VMH ILEASNHISt: h [extracellular] + Isoleucyl-Asparaginyl-Histidine [extracellular] => h [cytosol] + Isoleucyl-Asparaginyl-Histidine [cytosol]
